ADAM20: pathway-derived functional interactions
Reactome functional interaction network. Organism: Homo sapiens.

- ADAM20 is functionally linked, without direction, to [same complex, shared input] B4GALT1, OVGP1, ZP1, ZP2, ZP3, ZP4.
- ADAM20 is functionally linked, without direction, to [same complex] ADAM2, ADAM21, ADAM30.